Tal1: innate immunity interactions
Curated in InnateDB. Organism: Mus musculus.

1600014C10Rik interacts with Tal1 (physical association; 1600014C10Rik dna). chromatin immunoprecipitation assay, hematopoietic progenitor cell, hematopoietic cell line, PMID 19346495
1700123O20Rik interacts with Tal1 (physical association; 1700123O20Rik dna). chromatin immunoprecipitation assay, hematopoietic progenitor cell, hematopoietic cell line, PMID 19346495
2010107E04Rik interacts with Tal1 (physical association; 2010107E04Rik dna). chromatin immunoprecipitation assay, hematopoietic progenitor cell, hematopoietic cell line, PMID 19346495
4930511M11Rik interacts with Tal1 (physical association; 4930511M11Rik dna). chromatin immunoprecipitation assay, hematopoietic progenitor cell, hematopoietic cell line, PMID 19346495
4933426M11Rik interacts with Tal1 (physical association; 4933426M11Rik dna). chromatin immunoprecipitation assay, hematopoietic progenitor cell, hematopoietic cell line, PMID 19346495
Acvr2a interacts with Tal1 (physical association; Acvr2a dna). chromatin immunoprecipitation assay, hematopoietic progenitor cell, hematopoietic cell line, PMID 19346495
Afap1l1 interacts with Tal1 (physical association; Afap1l1 dna). chromatin immunoprecipitation assay, hematopoietic progenitor cell, hematopoietic cell line, PMID 19346495
Ahi1 interacts with Tal1 (physical association; Ahi1 dna). chromatin immunoprecipitation assay, hematopoietic progenitor cell, hematopoietic cell line, PMID 19346495
Ank interacts with Tal1 (physical association; Ank dna). chromatin immunoprecipitation assay, hematopoietic progenitor cell, hematopoietic cell line, PMID 19346495
Ap1m1 interacts with Tal1 (physical association; Ap1m1 dna). chromatin immunoprecipitation assay, hematopoietic progenitor cell, hematopoietic cell line, PMID 19346495
C1qtnf3 interacts with Tal1 (physical association; C1qtnf3 dna). chromatin immunoprecipitation assay, hematopoietic progenitor cell, hematopoietic cell line, PMID 19346495
Ccdc177 interacts with Tal1 (physical association; Ccdc177 dna). chromatin immunoprecipitation assay, hematopoietic progenitor cell, hematopoietic cell line, PMID 19346495
Ccne1 interacts with Tal1 (physical association; Ccne1 dna). chromatin immunoprecipitation assay, hematopoietic progenitor cell, hematopoietic cell line, PMID 19346495
Ccnj interacts with Tal1 (physical association; Ccnj dna). chromatin immunoprecipitation assay, hematopoietic progenitor cell, hematopoietic cell line, PMID 19346495
Cd83 interacts with Tal1 (physical association; Cd83 dna). chromatin immunoprecipitation assay, hematopoietic progenitor cell, hematopoietic cell line, PMID 19346495
Cdh17 interacts with Tal1 (physical association; Cdh17 dna). chromatin immunoprecipitation assay, hematopoietic progenitor cell, hematopoietic cell line, PMID 19346495
Cdh23 interacts with Tal1 (physical association; Cdh23 dna). chromatin immunoprecipitation assay, hematopoietic progenitor cell, hematopoietic cell line, PMID 19346495
Cdk19 interacts with Tal1 (physical association; Cdk19 dna). chromatin immunoprecipitation assay, hematopoietic progenitor cell, hematopoietic cell line, PMID 19346495
Cebpa interacts with Tal1 (physical association; Cebpa dna). chromatin immunoprecipitation assay, hematopoietic progenitor cell, hematopoietic cell line, PMID 19346495
Cebpe interacts with Tal1 (physical association; Cebpe dna). chromatin immunoprecipitation assay, hematopoietic progenitor cell, hematopoietic cell line, PMID 19346495
Cep68 interacts with Tal1 (physical association; Cep68 dna). chromatin immunoprecipitation assay, hematopoietic progenitor cell, hematopoietic cell line, PMID 19346495
Clec16a interacts with Tal1 (physical association; Clec16a dna). chromatin immunoprecipitation assay, hematopoietic progenitor cell, hematopoietic cell line, PMID 19346495
Cnga3 interacts with Tal1 (physical association; Cnga3 dna). chromatin immunoprecipitation assay, hematopoietic progenitor cell, hematopoietic cell line, PMID 19346495
Cox5a interacts with Tal1 (physical association; Cox5a dna). chromatin immunoprecipitation assay, hematopoietic progenitor cell, hematopoietic cell line, PMID 19346495
Crebbp interacts with Tal1 (physical association; Tal1 dna, Crebbp dna). chromatin immunoprecipitation assay, bone marrow, PMID 21186366
Creg2 interacts with Tal1 (physical association; Creg2 dna). chromatin immunoprecipitation assay, hematopoietic progenitor cell, hematopoietic cell line, PMID 19346495
Csgalnact1 interacts with Tal1 (physical association; Csgalnact1 dna). chromatin immunoprecipitation assay, hematopoietic progenitor cell, hematopoietic cell line, PMID 19346495
Ctif interacts with Tal1 (physical association; Ctif dna). chromatin immunoprecipitation assay, hematopoietic progenitor cell, hematopoietic cell line, PMID 19346495
Ctnna3 interacts with Tal1 (physical association; Ctnna3 dna). chromatin immunoprecipitation assay, hematopoietic progenitor cell, hematopoietic cell line, PMID 19346495
Cxxc5 interacts with Tal1 (physical association; Cxxc5 dna). chromatin immunoprecipitation assay, hematopoietic progenitor cell, hematopoietic cell line, PMID 19346495
D18Ertd653e interacts with Tal1 (physical association; D18Ertd653e dna). chromatin immunoprecipitation assay, hematopoietic progenitor cell, hematopoietic cell line, PMID 19346495
D5Ertd579e interacts with Tal1 (physical association; D5Ertd579e dna). chromatin immunoprecipitation assay, hematopoietic progenitor cell, hematopoietic cell line, PMID 19346495
Diap1 interacts with Tal1 (physical association; Diap1 dna). chromatin immunoprecipitation assay, hematopoietic progenitor cell, hematopoietic cell line, PMID 19346495
Egln3 interacts with Tal1 (physical association; Egln3 dna). chromatin immunoprecipitation assay, hematopoietic progenitor cell, hematopoietic cell line, PMID 19346495
Eif4enif1 interacts with Tal1 (physical association; Eif4enif1 dna). chromatin immunoprecipitation assay, hematopoietic progenitor cell, hematopoietic cell line, PMID 19346495
Elmo1 interacts with Tal1 (physical association; Elmo1 dna). chromatin immunoprecipitation assay, hematopoietic progenitor cell, hematopoietic cell line, PMID 19346495
Etl4 interacts with Tal1 (physical association; Etl4 dna). chromatin immunoprecipitation assay, hematopoietic progenitor cell, hematopoietic cell line, PMID 19346495
Ets1 interacts with Tal1 (physical association; Ets1 dna). chromatin immunoprecipitation assay, hematopoietic progenitor cell, hematopoietic cell line, PMID 19346495
Exoc6b interacts with Tal1 (physical association; Exoc6b dna). chromatin immunoprecipitation assay, hematopoietic progenitor cell, hematopoietic cell line, PMID 19346495
F2rl3 interacts with Tal1 (physical association; F2rl3 dna). chromatin immunoprecipitation assay, hematopoietic progenitor cell, hematopoietic cell line, PMID 19346495
Fads2 interacts with Tal1 (physical association; Fads2 dna). chromatin immunoprecipitation assay, hematopoietic progenitor cell, hematopoietic cell line, PMID 19346495
Fam49a interacts with Tal1 (physical association; Fam49a dna). chromatin immunoprecipitation assay, hematopoietic progenitor cell, hematopoietic cell line, PMID 19346495
Fhdc1 interacts with Tal1 (physical association; Fhdc1 dna). chromatin immunoprecipitation assay, hematopoietic progenitor cell, hematopoietic cell line, PMID 19346495
Fli1 interacts with Tal1 (physical association). chromatin immunoprecipitation assay, hematopoietic progenitor cell, hematopoietic cell line, PMID 19346495
Foxo3 interacts with Tal1 (physical association; Foxo3 dna). chromatin immunoprecipitation assay, hematopoietic progenitor cell, hematopoietic cell line, PMID 19346495
Frmd4a interacts with Tal1 (physical association; Frmd4a dna). chromatin immunoprecipitation assay, hematopoietic progenitor cell, hematopoietic cell line, PMID 19346495
Gata1 interacts with Tal1 (physical association). chromatin immunoprecipitation assay, erythroid progenitor cell, erythroleukemia cell line, PMID 21474105
Gata2 interacts with Tal1 (physical association; Gata2 dna). chromatin immunoprecipitation assay, bone marrow, PMID 21186366; chromatin immunoprecipitation assay, hematopoietic progenitor cell, hematopoietic cell line, PMID 19346495; chromatin immunoprecipitation assay, lymphocyte, bone marrow cell line, PMID 21474105
Gata2 interacts with Tal1 (physical association; Tal1 dna, Gata2 dna). chromatin immunoprecipitation assay, bone marrow, PMID 21186366; chromatin immunoprecipitation assay, hematopoietic progenitor cell, hematopoietic cell line, PMID 19346495; chromatin immunoprecipitation assay, lymphocyte, bone marrow cell line, PMID 21474105
Gcnt2 interacts with Tal1 (physical association; Gcnt2 dna). chromatin immunoprecipitation assay, hematopoietic progenitor cell, hematopoietic cell line, PMID 19346495
Gem interacts with Tal1 (physical association; Gem dna). chromatin immunoprecipitation assay, hematopoietic progenitor cell, hematopoietic cell line, PMID 19346495
Gfi1b interacts with Tal1 (physical association; Gfi1b dna). chromatin immunoprecipitation assay, hematopoietic progenitor cell, hematopoietic cell line, PMID 19346495
Gfod1 interacts with Tal1 (physical association; Gfod1 dna). chromatin immunoprecipitation assay, hematopoietic progenitor cell, hematopoietic cell line, PMID 19346495
Gpr158 interacts with Tal1 (physical association; Gpr158 dna). chromatin immunoprecipitation assay, hematopoietic progenitor cell, hematopoietic cell line, PMID 19346495
Gramd3 interacts with Tal1 (physical association; Gramd3 dna). chromatin immunoprecipitation assay, hematopoietic progenitor cell, hematopoietic cell line, PMID 19346495
Grhl2 interacts with Tal1 (physical association; Grhl2 dna). chromatin immunoprecipitation assay, hematopoietic progenitor cell, hematopoietic cell line, PMID 19346495
Gtf3c5 interacts with Tal1 (physical association; Gtf3c5 dna). chromatin immunoprecipitation assay, hematopoietic progenitor cell, hematopoietic cell line, PMID 19346495
Hbs1l interacts with Tal1 (physical association; Hbs1l dna). chromatin immunoprecipitation assay, hematopoietic progenitor cell, hematopoietic cell line, PMID 19346495
Hdgf interacts with Tal1 (physical association; Hdgf dna). chromatin immunoprecipitation assay, hematopoietic progenitor cell, hematopoietic cell line, PMID 19346495
Hhex interacts with Tal1 (physical association; Hhex dna). chromatin immunoprecipitation assay, hematopoietic progenitor cell, hematopoietic cell line, PMID 19346495
Homer3 interacts with Tal1 (physical association; Homer3 dna). chromatin immunoprecipitation assay, hematopoietic progenitor cell, hematopoietic cell line, PMID 19346495
Hpcal1 interacts with Tal1 (physical association; Hpcal1 dna). chromatin immunoprecipitation assay, hematopoietic progenitor cell, hematopoietic cell line, PMID 19346495
Ifih1 interacts with Tal1 (physical association; Ifih1 dna). chromatin immunoprecipitation assay, hematopoietic progenitor cell, hematopoietic cell line, PMID 19346495
Ikzf1 interacts with Tal1 (physical association; Tal1 dna, Ikzf1 dna). chromatin immunoprecipitation assay, bone marrow, PMID 21186366
Il10ra interacts with Tal1 (physical association; Il10ra dna). chromatin immunoprecipitation assay, hematopoietic progenitor cell, hematopoietic cell line, PMID 19346495
Il20ra interacts with Tal1 (physical association; Il20ra dna). chromatin immunoprecipitation assay, hematopoietic progenitor cell, hematopoietic cell line, PMID 19346495
Inf2 interacts with Tal1 (physical association; Inf2 dna). chromatin immunoprecipitation assay, hematopoietic progenitor cell, hematopoietic cell line, PMID 19346495
Jarid2 interacts with Tal1 (physical association; Jarid2 dna). chromatin immunoprecipitation assay, hematopoietic progenitor cell, hematopoietic cell line, PMID 19346495
Klf2 interacts with Tal1 (physical association; Klf2 dna). chromatin immunoprecipitation assay, hematopoietic progenitor cell, hematopoietic cell line, PMID 19346495
Ldb1 interacts with Tal1 (transcriptional regulation; Tal1 dna). chromatin immunoprecipitation assay, bone marrow, PMID 21186366
Lsm3 interacts with Tal1 (physical association; Lsm3 dna). chromatin immunoprecipitation assay, hematopoietic progenitor cell, hematopoietic cell line, PMID 19346495
Ly86 interacts with Tal1 (physical association; Ly86 dna). chromatin immunoprecipitation assay, hematopoietic progenitor cell, hematopoietic cell line, PMID 19346495
Lyl1 interacts with Tal1 (physical association; Lyl1 dna). chromatin immunoprecipitation assay, bone marrow, PMID 21186366; chromatin immunoprecipitation assay, hematopoietic progenitor cell, hematopoietic cell line, PMID 19346495
Lyl1 interacts with Tal1 (physical association; Tal1 dna, Lyl1 dna). chromatin immunoprecipitation assay, bone marrow, PMID 21186366; chromatin immunoprecipitation assay, hematopoietic progenitor cell, hematopoietic cell line, PMID 19346495
Lyst interacts with Tal1 (physical association; Lyst dna). chromatin immunoprecipitation assay, hematopoietic progenitor cell, hematopoietic cell line, PMID 19346495
Maml2 interacts with Tal1 (physical association; Maml2 dna). chromatin immunoprecipitation assay, hematopoietic progenitor cell, hematopoietic cell line, PMID 19346495
Maml3 interacts with Tal1 (physical association; Maml3 dna). chromatin immunoprecipitation assay, hematopoietic progenitor cell, hematopoietic cell line, PMID 19346495
Map3k5 interacts with Tal1 (physical association; Map3k5 dna). chromatin immunoprecipitation assay, hematopoietic progenitor cell, hematopoietic cell line, PMID 19346495
Map4k4 interacts with Tal1 (physical association; Map4k4 dna). chromatin immunoprecipitation assay, hematopoietic progenitor cell, hematopoietic cell line, PMID 19346495
Mbnl1 interacts with Tal1 (physical association; Mbnl1 dna). chromatin immunoprecipitation assay, hematopoietic progenitor cell, hematopoietic cell line, PMID 19346495
Mdga1 interacts with Tal1 (physical association; Mdga1 dna). chromatin immunoprecipitation assay, hematopoietic progenitor cell, hematopoietic cell line, PMID 19346495
Meis1 interacts with Tal1 (physical association; Tal1 dna, Meis1 dna). chromatin immunoprecipitation assay, bone marrow, PMID 21186366
Mfsd6 interacts with Tal1 (physical association; Mfsd6 dna). chromatin immunoprecipitation assay, hematopoietic progenitor cell, hematopoietic cell line, PMID 19346495
Mknk2 interacts with Tal1 (physical association; Mknk2 dna). chromatin immunoprecipitation assay, hematopoietic progenitor cell, hematopoietic cell line, PMID 19346495
Mll1 interacts with Tal1 (physical association; Tal1 dna, Mll1 dna). chromatin immunoprecipitation assay, bone marrow, PMID 21186366
Mob3a interacts with Tal1 (physical association; Mob3a dna). chromatin immunoprecipitation assay, hematopoietic progenitor cell, hematopoietic cell line, PMID 19346495
Myb interacts with Tal1 (physical association; Myb dna). chromatin immunoprecipitation assay, bone marrow, PMID 21186366; chromatin immunoprecipitation assay, hematopoietic progenitor cell, hematopoietic cell line, PMID 19346495
Myb interacts with Tal1 (physical association; Tal1 dna, Myb dna). chromatin immunoprecipitation assay, bone marrow, PMID 21186366; chromatin immunoprecipitation assay, hematopoietic progenitor cell, hematopoietic cell line, PMID 19346495
Mycn interacts with Tal1 (physical association; Mycn dna). chromatin immunoprecipitation assay, hematopoietic progenitor cell, hematopoietic cell line, PMID 19346495
Myo3a interacts with Tal1 (physical association; Myo3a dna). chromatin immunoprecipitation assay, hematopoietic progenitor cell, hematopoietic cell line, PMID 19346495
Neurl3 interacts with Tal1 (physical association; Neurl3 dna). chromatin immunoprecipitation assay, hematopoietic progenitor cell, hematopoietic cell line, PMID 19346495
Nfix interacts with Tal1 (physical association; Nfix dna). chromatin immunoprecipitation assay, hematopoietic progenitor cell, hematopoietic cell line, PMID 19346495
Nid1 interacts with Tal1 (physical association; Nid1 dna). chromatin immunoprecipitation assay, hematopoietic progenitor cell, hematopoietic cell line, PMID 19346495
Npas3 interacts with Tal1 (physical association; Npas3 dna). chromatin immunoprecipitation assay, hematopoietic progenitor cell, hematopoietic cell line, PMID 19346495
Nrgn interacts with Tal1 (physical association; Nrgn dna). chromatin immunoprecipitation assay, hematopoietic progenitor cell, hematopoietic cell line, PMID 19346495
Nt5c2 interacts with Tal1 (physical association; Nt5c2 dna). chromatin immunoprecipitation assay, hematopoietic progenitor cell, hematopoietic cell line, PMID 19346495
Odc1 interacts with Tal1 (physical association; Odc1 dna). chromatin immunoprecipitation assay, hematopoietic progenitor cell, hematopoietic cell line, PMID 19346495
P2ry1 interacts with Tal1 (physical association; P2ry1 dna). chromatin immunoprecipitation assay, hematopoietic progenitor cell, hematopoietic cell line, PMID 19346495
Pank1 interacts with Tal1 (physical association; Pank1 dna). chromatin immunoprecipitation assay, hematopoietic progenitor cell, hematopoietic cell line, PMID 19346495
Phxr4 interacts with Tal1 (physical association; Phxr4 dna). chromatin immunoprecipitation assay, hematopoietic progenitor cell, hematopoietic cell line, PMID 19346495
Pkmyt1 interacts with Tal1 (physical association; Pkmyt1 dna). chromatin immunoprecipitation assay, hematopoietic progenitor cell, hematopoietic cell line, PMID 19346495
Plek interacts with Tal1 (physical association; Plek dna). chromatin immunoprecipitation assay, hematopoietic progenitor cell, hematopoietic cell line, PMID 19346495
Ppcdc interacts with Tal1 (physical association; Ppcdc dna). chromatin immunoprecipitation assay, hematopoietic progenitor cell, hematopoietic cell line, PMID 19346495
Ppp1r13b interacts with Tal1 (physical association; Ppp1r13b dna). chromatin immunoprecipitation assay, hematopoietic progenitor cell, hematopoietic cell line, PMID 19346495
Prcc interacts with Tal1 (physical association; Prcc dna). chromatin immunoprecipitation assay, hematopoietic progenitor cell, hematopoietic cell line, PMID 19346495
Psd3 interacts with Tal1 (physical association; Psd3 dna). chromatin immunoprecipitation assay, hematopoietic progenitor cell, hematopoietic cell line, PMID 19346495
Pten interacts with Tal1 (physical association; Tal1 dna, Pten dna). chromatin immunoprecipitation assay, bone marrow, PMID 21186366
Rab11fip3 interacts with Tal1 (physical association; Rab11fip3 dna). chromatin immunoprecipitation assay, hematopoietic progenitor cell, hematopoietic cell line, PMID 19346495
Rac2 interacts with Tal1 (physical association; Rac2 dna). chromatin immunoprecipitation assay, hematopoietic progenitor cell, hematopoietic cell line, PMID 19346495
Rai14 interacts with Tal1 (physical association; Rai14 dna). chromatin immunoprecipitation assay, hematopoietic progenitor cell, hematopoietic cell line, PMID 19346495
Reep3 interacts with Tal1 (physical association; Reep3 dna). chromatin immunoprecipitation assay, hematopoietic progenitor cell, hematopoietic cell line, PMID 19346495
Rplp1 interacts with Tal1 (physical association; Rplp1 dna). chromatin immunoprecipitation assay, hematopoietic progenitor cell, hematopoietic cell line, PMID 19346495
Rpn1 interacts with Tal1 (physical association; Rpn1 dna). chromatin immunoprecipitation assay, hematopoietic progenitor cell, hematopoietic cell line, PMID 19346495
Rpp25 interacts with Tal1 (physical association; Rpp25 dna). chromatin immunoprecipitation assay, hematopoietic progenitor cell, hematopoietic cell line, PMID 19346495
Rreb1 interacts with Tal1 (physical association; Rreb1 dna). chromatin immunoprecipitation assay, hematopoietic progenitor cell, hematopoietic cell line, PMID 19346495
Rxra interacts with Tal1 (physical association; Rxra dna). chromatin immunoprecipitation assay, hematopoietic progenitor cell, hematopoietic cell line, PMID 19346495
Sema4d interacts with Tal1 (physical association; Sema4d dna). chromatin immunoprecipitation assay, hematopoietic progenitor cell, hematopoietic cell line, PMID 19346495
Sfi1 interacts with Tal1 (physical association; Sfi1 dna). chromatin immunoprecipitation assay, hematopoietic progenitor cell, hematopoietic cell line, PMID 19346495
Skap2 interacts with Tal1 (physical association; Skap2 dna). chromatin immunoprecipitation assay, hematopoietic progenitor cell, hematopoietic cell line, PMID 19346495
Slc35d3 interacts with Tal1 (physical association; Slc35d3 dna). chromatin immunoprecipitation assay, hematopoietic progenitor cell, hematopoietic cell line, PMID 19346495
Slc41a3 interacts with Tal1 (physical association; Slc41a3 dna). chromatin immunoprecipitation assay, hematopoietic progenitor cell, hematopoietic cell line, PMID 19346495
Slc6a6 interacts with Tal1 (physical association; Slc6a6 dna). chromatin immunoprecipitation assay, hematopoietic progenitor cell, hematopoietic cell line, PMID 19346495
Slc7a10 interacts with Tal1 (physical association; Slc7a10 dna). chromatin immunoprecipitation assay, hematopoietic progenitor cell, hematopoietic cell line, PMID 19346495
Slc7a8 interacts with Tal1 (physical association; Slc7a8 dna). chromatin immunoprecipitation assay, hematopoietic progenitor cell, hematopoietic cell line, PMID 19346495
Snx10 interacts with Tal1 (physical association; Snx10 dna). chromatin immunoprecipitation assay, hematopoietic progenitor cell, hematopoietic cell line, PMID 19346495
Sp110 interacts with Tal1 (physical association; Sp110 dna). chromatin immunoprecipitation assay, hematopoietic progenitor cell, hematopoietic cell line, PMID 19346495
Spa17 interacts with Tal1 (physical association; Spa17 dna). chromatin immunoprecipitation assay, hematopoietic progenitor cell, hematopoietic cell line, PMID 19346495
Spnb2 interacts with Tal1 (physical association; Spnb2 dna). chromatin immunoprecipitation assay, hematopoietic progenitor cell, hematopoietic cell line, PMID 19346495
St3gal1 interacts with Tal1 (physical association; St3gal1 dna). chromatin immunoprecipitation assay, hematopoietic progenitor cell, hematopoietic cell line, PMID 19346495
Sufu interacts with Tal1 (physical association; Sufu dna). chromatin immunoprecipitation assay, hematopoietic progenitor cell, hematopoietic cell line, PMID 19346495
Tal1 interacts with 1700025G04Rik (physical association; 1700025G04Rik dna). chromatin immunoprecipitation assay, hematopoietic progenitor cell, hematopoietic cell line, PMID 19346495
Tal1 interacts with Acsf3 (physical association; Acsf3 dna). chromatin immunoprecipitation assay, hematopoietic progenitor cell, hematopoietic cell line, PMID 19346495
Tal1 interacts with Adamts20 (physical association; Adamts20 dna). chromatin immunoprecipitation assay, hematopoietic progenitor cell, hematopoietic cell line, PMID 19346495
Tal1 interacts with Adcy7 (physical association; Adcy7 dna). chromatin immunoprecipitation assay, hematopoietic progenitor cell, hematopoietic cell line, PMID 19346495
Tal1 interacts with Adora3 (physical association; Adora3 dna). chromatin immunoprecipitation assay, hematopoietic progenitor cell, hematopoietic cell line, PMID 19346495
Tal1 interacts with Akap13 (physical association; Akap13 dna). chromatin immunoprecipitation assay, hematopoietic progenitor cell, hematopoietic cell line, PMID 19346495
Tal1 interacts with BC031353 (physical association; BC031353 dna). chromatin immunoprecipitation assay, hematopoietic progenitor cell, hematopoietic cell line, PMID 19346495
Tal1 interacts with Blm (physical association; Blm dna). chromatin immunoprecipitation assay, hematopoietic progenitor cell, hematopoietic cell line, PMID 19346495
Tal1 interacts with Cbfa2t3 (physical association). chromatin immunoprecipitation assay, hematopoietic progenitor cell, hematopoietic cell line, PMID 19346495
Tal1 interacts with Ccdc12 (physical association; Ccdc12 dna). chromatin immunoprecipitation assay, hematopoietic progenitor cell, hematopoietic cell line, PMID 19346495
Tal1 interacts with Ccdc19 (physical association; Ccdc19 dna). chromatin immunoprecipitation assay, hematopoietic progenitor cell, hematopoietic cell line, PMID 19346495
Tal1 interacts with Ccnd3 (physical association; Ccnd3 dna). chromatin immunoprecipitation assay, hematopoietic progenitor cell, hematopoietic cell line, PMID 19346495
Tal1 interacts with Cd244 (physical association; Cd244 dna). chromatin immunoprecipitation assay, hematopoietic progenitor cell, hematopoietic cell line, PMID 19346495
Tal1 interacts with Cd9 (physical association; Cd9 dna). chromatin immunoprecipitation assay, hematopoietic progenitor cell, hematopoietic cell line, PMID 19346495
Tal1 interacts with Cdk18 (physical association; Cdk18 dna). chromatin immunoprecipitation assay, hematopoietic progenitor cell, hematopoietic cell line, PMID 19346495
Tal1 interacts with Cdrt4 (physical association; Cdrt4 dna). chromatin immunoprecipitation assay, hematopoietic progenitor cell, hematopoietic cell line, PMID 19346495
Tal1 interacts with Cep70 (physical association; Cep70 dna). chromatin immunoprecipitation assay, hematopoietic progenitor cell, hematopoietic cell line, PMID 19346495
Tal1 interacts with Cngb1 (physical association; Cngb1 dna). chromatin immunoprecipitation assay, hematopoietic progenitor cell, hematopoietic cell line, PMID 19346495
Tal1 interacts with Cnih3 (physical association; Cnih3 dna). chromatin immunoprecipitation assay, hematopoietic progenitor cell, hematopoietic cell line, PMID 19346495
Tal1 interacts with Copz1 (physical association; Copz1 dna). chromatin immunoprecipitation assay, hematopoietic progenitor cell, hematopoietic cell line, PMID 19346495
Tal1 interacts with Crisp2 (physical association; Crisp2 dna). chromatin immunoprecipitation assay, hematopoietic progenitor cell, hematopoietic cell line, PMID 19346495
Tal1 interacts with Ctcf (physical association; Ctcf dna). chromatin immunoprecipitation assay, hematopoietic progenitor cell, hematopoietic cell line, PMID 19346495
Tal1 interacts with Ctcfl (physical association; Ctcfl dna). chromatin immunoprecipitation assay, hematopoietic progenitor cell, hematopoietic cell line, PMID 19346495
Tal1 interacts with Ctr9 (physical association; Ctr9 dna). chromatin immunoprecipitation assay, hematopoietic progenitor cell, hematopoietic cell line, PMID 19346495
Tal1 interacts with Cuedc1 (physical association; Cuedc1 dna). chromatin immunoprecipitation assay, hematopoietic progenitor cell, hematopoietic cell line, PMID 19346495
Tal1 interacts with Cysltr2 (physical association; Cysltr2 dna). chromatin immunoprecipitation assay, hematopoietic progenitor cell, hematopoietic cell line, PMID 19346495
Tal1 interacts with Dcaf6 (physical association; Dcaf6 dna). chromatin immunoprecipitation assay, hematopoietic progenitor cell, hematopoietic cell line, PMID 19346495
Tal1 interacts with Depdc1b (physical association; Depdc1b dna). chromatin immunoprecipitation assay, hematopoietic progenitor cell, hematopoietic cell line, PMID 19346495
Tal1 interacts with Dlgap1 (physical association; Dlgap1 dna). chromatin immunoprecipitation assay, hematopoietic progenitor cell, hematopoietic cell line, PMID 19346495
Tal1 interacts with Dus3l (physical association; Dus3l dna). chromatin immunoprecipitation assay, hematopoietic progenitor cell, hematopoietic cell line, PMID 19346495
Tal1 interacts with Dusp2 (physical association; Dusp2 dna). chromatin immunoprecipitation assay, hematopoietic progenitor cell, hematopoietic cell line, PMID 19346495
Tal1 interacts with Dyrk3 (physical association; Dyrk3 dna). chromatin immunoprecipitation assay, hematopoietic progenitor cell, hematopoietic cell line, PMID 19346495
Tal1 interacts with E2f2 (physical association; E2f2 dna). chromatin immunoprecipitation assay, hematopoietic progenitor cell, hematopoietic cell line, PMID 19346495
Tal1 interacts with Eef2 (physical association; Eef2 dna). chromatin immunoprecipitation assay, hematopoietic progenitor cell, hematopoietic cell line, PMID 19346495
Tal1 interacts with Epb4 (physical association; Epb4 dna). chromatin immunoprecipitation assay, hematopoietic progenitor cell, hematopoietic cell line, PMID 19346495
Tal1 interacts with Erg (physical association; Erg dna). chromatin immunoprecipitation assay, bone marrow, PMID 21186366; chromatin immunoprecipitation assay, hematopoietic progenitor cell, hematopoietic cell line, PMID 19346495
Tal1 interacts with Erg (physical association; Tal1 dna, Erg dna). chromatin immunoprecipitation assay, bone marrow, PMID 21186366; chromatin immunoprecipitation assay, hematopoietic progenitor cell, hematopoietic cell line, PMID 19346495
Tal1 interacts with Ets2 (physical association; Ets2 dna). chromatin immunoprecipitation assay, hematopoietic progenitor cell, hematopoietic cell line, PMID 19346495
Tal1 interacts with Evi5 (physical association; Evi5 dna). chromatin immunoprecipitation assay, hematopoietic progenitor cell, hematopoietic cell line, PMID 19346495
Tal1 interacts with Fam18b (physical association; Fam18b dna). chromatin immunoprecipitation assay, hematopoietic progenitor cell, hematopoietic cell line, PMID 19346495
Tal1 interacts with Fam58b (physical association; Fam58b dna). chromatin immunoprecipitation assay, hematopoietic progenitor cell, hematopoietic cell line, PMID 19346495
Tal1 interacts with Fam65a (physical association; Fam65a dna). chromatin immunoprecipitation assay, hematopoietic progenitor cell, hematopoietic cell line, PMID 19346495
Tal1 interacts with Fam92b (physical association; Fam92b dna). chromatin immunoprecipitation assay, hematopoietic progenitor cell, hematopoietic cell line, PMID 19346495
Tal1 interacts with Flt1 (physical association; Flt1 dna). chromatin immunoprecipitation assay, hematopoietic progenitor cell, hematopoietic cell line, PMID 19346495
Tal1 interacts with Gfod2 (physical association; Gfod2 dna). chromatin immunoprecipitation assay, hematopoietic progenitor cell, hematopoietic cell line, PMID 19346495
Tal1 interacts with Gm15800 (physical association; Gm15800 dna). chromatin immunoprecipitation assay, hematopoietic progenitor cell, hematopoietic cell line, PMID 19346495
Tal1 interacts with Gpr114 (physical association; Gpr114 dna). chromatin immunoprecipitation assay, hematopoietic progenitor cell, hematopoietic cell line, PMID 19346495
Tal1 interacts with Gpr161 (physical association; Gpr161 dna). chromatin immunoprecipitation assay, hematopoietic progenitor cell, hematopoietic cell line, PMID 19346495
Tal1 interacts with Gpr56 (physical association; Gpr56 dna). chromatin immunoprecipitation assay, hematopoietic progenitor cell, hematopoietic cell line, PMID 19346495
Tal1 interacts with Gsdmc (physical association; Gsdmc dna). chromatin immunoprecipitation assay, hematopoietic progenitor cell, hematopoietic cell line, PMID 19346495
Tal1 interacts with Gse1 (physical association; Gse1 dna). chromatin immunoprecipitation assay, hematopoietic progenitor cell, hematopoietic cell line, PMID 19346495
Tal1 interacts with Haao (physical association; Haao dna). chromatin immunoprecipitation assay, hematopoietic progenitor cell, hematopoietic cell line, PMID 19346495
Tal1 interacts with Hjurp (physical association; Hjurp dna). chromatin immunoprecipitation assay, hematopoietic progenitor cell, hematopoietic cell line, PMID 19346495
Tal1 interacts with Hmga2 (physical association; Hmga2 dna). chromatin immunoprecipitation assay, hematopoietic progenitor cell, hematopoietic cell line, PMID 19346495
Tal1 interacts with Id1 (physical association; Id1 dna). chromatin immunoprecipitation assay, hematopoietic stem cell, bone marrow, PMID 21474105
Tal1 interacts with Ifnar2 (physical association; Ifnar2 dna). chromatin immunoprecipitation assay, hematopoietic progenitor cell, hematopoietic cell line, PMID 19346495
Tal1 interacts with Ints1 (physical association; Ints1 dna). chromatin immunoprecipitation assay, hematopoietic progenitor cell, hematopoietic cell line, PMID 19346495
Tal1 interacts with Itga2b (physical association; Itga2b dna). chromatin immunoprecipitation assay, hematopoietic progenitor cell, hematopoietic cell line, PMID 19346495
Tal1 interacts with Itgb3 (physical association; Itgb3 dna). chromatin immunoprecipitation assay, hematopoietic progenitor cell, hematopoietic cell line, PMID 19346495
Tal1 interacts with Itln1 (physical association; Itln1 dna). chromatin immunoprecipitation assay, hematopoietic progenitor cell, hematopoietic cell line, PMID 19346495
Tal1 interacts with Kctd7 (physical association; Kctd7 dna). chromatin immunoprecipitation assay, hematopoietic progenitor cell, hematopoietic cell line, PMID 19346495
Tal1 interacts with Kifc3 (physical association; Kifc3 dna). chromatin immunoprecipitation assay, hematopoietic progenitor cell, hematopoietic cell line, PMID 19346495
Tal1 interacts with Lacc1 (physical association; Lacc1 dna). chromatin immunoprecipitation assay, hematopoietic progenitor cell, hematopoietic cell line, PMID 19346495
Tal1 interacts with Ldlrad3 (physical association; Ldlrad3 dna). chromatin immunoprecipitation assay, hematopoietic progenitor cell, hematopoietic cell line, PMID 19346495
Tal1 interacts with Lmo2 (physical association; Tal1 dna, Lmo2 dna). chromatin immunoprecipitation assay, bone marrow, PMID 21186366
Tal1 interacts with Lrpprc (physical association; Lrpprc dna). chromatin immunoprecipitation assay, hematopoietic progenitor cell, hematopoietic cell line, PMID 19346495
Tal1 interacts with Lrrn2 (physical association; Lrrn2 dna). chromatin immunoprecipitation assay, hematopoietic progenitor cell, hematopoietic cell line, PMID 19346495
Tal1 interacts with Mad1l1 (physical association; Mad1l1 dna). chromatin immunoprecipitation assay, hematopoietic progenitor cell, hematopoietic cell line, PMID 19346495
Tal1 interacts with Mafk (physical association; Mafk dna). chromatin immunoprecipitation assay, hematopoietic progenitor cell, hematopoietic cell line, PMID 19346495
Tal1 interacts with Man1c1 (physical association; Man1c1 dna). chromatin immunoprecipitation assay, hematopoietic progenitor cell, hematopoietic cell line, PMID 19346495
Tal1 interacts with Mapkapk2 (physical association; Mapkapk2 dna). chromatin immunoprecipitation assay, hematopoietic progenitor cell, hematopoietic cell line, PMID 19346495
Tal1 interacts with Mdm1 (physical association; Mdm1 dna). chromatin immunoprecipitation assay, hematopoietic progenitor cell, hematopoietic cell line, PMID 19346495
Tal1 interacts with Mfsd4 (physical association; Mfsd4 dna). chromatin immunoprecipitation assay, hematopoietic progenitor cell, hematopoietic cell line, PMID 19346495
Tal1 interacts with Micall2 (physical association; Micall2 dna). chromatin immunoprecipitation assay, hematopoietic progenitor cell, hematopoietic cell line, PMID 19346495
Tal1 interacts with Mid1 (physical association; Mid1 dna). chromatin immunoprecipitation assay, hematopoietic progenitor cell, hematopoietic cell line, PMID 19346495
Tal1 interacts with Mknk1 (physical association; Mknk1 dna). chromatin immunoprecipitation assay, hematopoietic progenitor cell, hematopoietic cell line, PMID 19346495
Tal1 interacts with Mrvi1 (physical association; Mrvi1 dna). chromatin immunoprecipitation assay, hematopoietic progenitor cell, hematopoietic cell line, PMID 19346495
Tal1 interacts with Msh6 (physical association; Msh6 dna). chromatin immunoprecipitation assay, hematopoietic progenitor cell, hematopoietic cell line, PMID 19346495
Tal1 interacts with Nfasc (physical association; Nfasc dna). chromatin immunoprecipitation assay, hematopoietic progenitor cell, hematopoietic cell line, PMID 19346495
Tal1 interacts with Nfe2 (physical association; Nfe2 dna). chromatin immunoprecipitation assay, hematopoietic progenitor cell, hematopoietic cell line, PMID 19346495
Tal1 interacts with Nos1ap (physical association; Nos1ap dna). chromatin immunoprecipitation assay, hematopoietic progenitor cell, hematopoietic cell line, PMID 19346495
Tal1 interacts with Nrtn (physical association; Nrtn dna). chromatin immunoprecipitation assay, hematopoietic progenitor cell, hematopoietic cell line, PMID 19346495
Tal1 interacts with Olig1 (physical association; Olig1 dna). chromatin immunoprecipitation assay, hematopoietic progenitor cell, hematopoietic cell line, PMID 19346495
Tal1 interacts with Oprd1 (physical association). chromatin immunoprecipitation assay, hematopoietic progenitor cell, hematopoietic cell line, PMID 19346495
Tal1 interacts with P2rx7 (physical association; P2rx7 dna). chromatin immunoprecipitation assay, hematopoietic progenitor cell, hematopoietic cell line, PMID 19346495
Tal1 interacts with Padi1 (physical association; Padi1 dna). chromatin immunoprecipitation assay, hematopoietic progenitor cell, hematopoietic cell line, PMID 19346495
Tal1 interacts with Paqr7 (physical association; Paqr7 dna). chromatin immunoprecipitation assay, hematopoietic progenitor cell, hematopoietic cell line, PMID 19346495
Tal1 interacts with Pbx1 (physical association; Tal1 dna, Pbx1 dna). chromatin immunoprecipitation assay, bone marrow, PMID 21186366
Tal1 interacts with Pde4d (physical association; Pde4d dna). chromatin immunoprecipitation assay, hematopoietic progenitor cell, hematopoietic cell line, PMID 19346495
Tal1 interacts with Pik3cb (physical association; Pik3cb dna). chromatin immunoprecipitation assay, hematopoietic progenitor cell, hematopoietic cell line, PMID 19346495
Tal1 interacts with Pik3r1 (physical association; Pik3r1 dna). chromatin immunoprecipitation assay, hematopoietic progenitor cell, hematopoietic cell line, PMID 19346495
Tal1 interacts with Plcg2 (physical association; Plcg2 dna). chromatin immunoprecipitation assay, hematopoietic progenitor cell, hematopoietic cell line, PMID 19346495
Tal1 interacts with Por (physical association; Por dna). chromatin immunoprecipitation assay, hematopoietic progenitor cell, hematopoietic cell line, PMID 19346495
Tal1 interacts with Ppa2 (physical association; Ppa2 dna). chromatin immunoprecipitation assay, hematopoietic progenitor cell, hematopoietic cell line, PMID 19346495
Tal1 interacts with Ppfia1 (physical association; Ppfia1 dna). chromatin immunoprecipitation assay, hematopoietic progenitor cell, hematopoietic cell line, PMID 19346495
Tal1 interacts with Ppp1r15a (physical association; Ppp1r15a dna). chromatin immunoprecipitation assay, hematopoietic progenitor cell, hematopoietic cell line, PMID 19346495
Tal1 interacts with Prkacb (physical association; Prkacb dna). chromatin immunoprecipitation assay, hematopoietic progenitor cell, hematopoietic cell line, PMID 19346495
Tal1 interacts with Psmg1 (physical association; Psmg1 dna). chromatin immunoprecipitation assay, hematopoietic progenitor cell, hematopoietic cell line, PMID 19346495
Tal1 interacts with Ptprj (physical association; Ptprj dna). chromatin immunoprecipitation assay, hematopoietic progenitor cell, hematopoietic cell line, PMID 19346495
Tal1 interacts with Pus7l (physical association; Pus7l dna). chromatin immunoprecipitation assay, hematopoietic progenitor cell, hematopoietic cell line, PMID 19346495
Tal1 interacts with Rabgef1 (physical association; Rabgef1 dna). chromatin immunoprecipitation assay, hematopoietic progenitor cell, hematopoietic cell line, PMID 19346495
Tal1 interacts with Rap1a (physical association; Rap1a dna). chromatin immunoprecipitation assay, hematopoietic progenitor cell, hematopoietic cell line, PMID 19346495
Tal1 interacts with Rap1b (physical association; Rap1b dna). chromatin immunoprecipitation assay, hematopoietic progenitor cell, hematopoietic cell line, PMID 19346495
Tal1 interacts with Rap1gap2 (physical association; Rap1gap2 dna). chromatin immunoprecipitation assay, hematopoietic progenitor cell, hematopoietic cell line, PMID 19346495
Tal1 interacts with Rasa2 (physical association; Rasa2 dna). chromatin immunoprecipitation assay, hematopoietic progenitor cell, hematopoietic cell line, PMID 19346495
Tal1 interacts with Rbm38 (physical association; Rbm38 dna). chromatin immunoprecipitation assay, hematopoietic progenitor cell, hematopoietic cell line, PMID 19346495
Tal1 interacts with Rcbtb2 (physical association; Rcbtb2 dna). chromatin immunoprecipitation assay, hematopoietic progenitor cell, hematopoietic cell line, PMID 19346495
Tal1 interacts with Rere (physical association; Rere dna). chromatin immunoprecipitation assay, hematopoietic progenitor cell, hematopoietic cell line, PMID 19346495
Tal1 interacts with Rhag (physical association; Rhag dna). chromatin immunoprecipitation assay, hematopoietic progenitor cell, hematopoietic cell line, PMID 19346495
Tal1 interacts with Rpl6 (physical association; Rpl6 dna). chromatin immunoprecipitation assay, hematopoietic progenitor cell, hematopoietic cell line, PMID 19346495
Tal1 interacts with Runx1 (physical association; Runx1 dna). chromatin immunoprecipitation assay, hematopoietic progenitor cell, hematopoietic cell line, PMID 19346495
Tal1 interacts with Runx2 (physical association; Runx2 dna). chromatin immunoprecipitation assay, hematopoietic progenitor cell, hematopoietic cell line, PMID 19346495
Tal1 interacts with Samd13 (physical association; Samd13 dna). chromatin immunoprecipitation assay, hematopoietic progenitor cell, hematopoietic cell line, PMID 19346495
Tal1 interacts with Sdc4 (physical association; Sdc4 dna). chromatin immunoprecipitation assay, hematopoietic progenitor cell, hematopoietic cell line, PMID 19346495
Tal1 interacts with Sde2 (physical association; Sde2 dna). chromatin immunoprecipitation assay, hematopoietic progenitor cell, hematopoietic cell line, PMID 19346495
Tal1 interacts with Serp2 (physical association; Serp2 dna). chromatin immunoprecipitation assay, hematopoietic progenitor cell, hematopoietic cell line, PMID 19346495
Tal1 interacts with Setd4 (physical association; Setd4 dna). chromatin immunoprecipitation assay, hematopoietic progenitor cell, hematopoietic cell line, PMID 19346495
Tal1 interacts with Sfpi1 (physical association; Tal1 dna, Sfpi1 dna). chromatin immunoprecipitation assay, bone marrow, PMID 21186366
Tal1 interacts with Six2 (physical association; Six2 dna). chromatin immunoprecipitation assay, hematopoietic progenitor cell, hematopoietic cell line, PMID 19346495
Tal1 interacts with Spred1 (physical association; Spred1 dna). chromatin immunoprecipitation assay, hematopoietic progenitor cell, hematopoietic cell line, PMID 19346495
Tal1 interacts with Srbd1 (physical association; Srbd1 dna). chromatin immunoprecipitation assay, hematopoietic progenitor cell, hematopoietic cell line, PMID 19346495
Tal1 interacts with St3gal2 (physical association; St3gal2 dna). chromatin immunoprecipitation assay, hematopoietic progenitor cell, hematopoietic cell line, PMID 19346495
Tal1 interacts with St8sia1 (physical association; St8sia1 dna). chromatin immunoprecipitation assay, hematopoietic progenitor cell, hematopoietic cell line, PMID 19346495
Tal1 interacts with Stard7 (physical association; Stard7 dna). chromatin immunoprecipitation assay, hematopoietic progenitor cell, hematopoietic cell line, PMID 19346495
Tal1 interacts with Stat3 (physical association; Tal1 dna). chromatin immunoprecipitation assay, bone marrow, PMID 21186366
Tal1 interacts with Stat5a (physical association; Tal1 dna). chromatin immunoprecipitation assay, bone marrow, PMID 21186366
Tal1 interacts with Stmn1 (physical association; Stmn1 dna). chromatin immunoprecipitation assay, hematopoietic progenitor cell, hematopoietic cell line, PMID 19346495
Tal1 interacts with Tdg (physical association; Tdg dna). chromatin immunoprecipitation assay, hematopoietic progenitor cell, hematopoietic cell line, PMID 19346495
Tal1 interacts with Tmco5 (physical association; Tmco5 dna). chromatin immunoprecipitation assay, hematopoietic progenitor cell, hematopoietic cell line, PMID 19346495
Tal1 interacts with Tox2 (physical association; Tox2 dna). chromatin immunoprecipitation assay, hematopoietic progenitor cell, hematopoietic cell line, PMID 19346495
Tal1 interacts with Trim33 (physical association). anti bait coimmunoprecipitation, lymphocyte, bone marrow cell line, PMID 21474105; affinity chromatography technology, PMID 21474105
Tal1 interacts with Uba7 (physical association; Uba7 dna). chromatin immunoprecipitation assay, hematopoietic progenitor cell, hematopoietic cell line, PMID 19346495
Tal1 interacts with Ugt1a6a (physical association; Ugt1a6a dna). chromatin immunoprecipitation assay, hematopoietic progenitor cell, hematopoietic cell line, PMID 19346495
Tal1 interacts with Vav1 (physical association; Vav1 dna). chromatin immunoprecipitation assay, hematopoietic progenitor cell, hematopoietic cell line, PMID 19346495
Tal1 interacts with Wwox (physical association; Wwox dna). chromatin immunoprecipitation assay, hematopoietic progenitor cell, hematopoietic cell line, PMID 19346495
Tal1 interacts with Zbtb38 (physical association; Zbtb38 dna). chromatin immunoprecipitation assay, hematopoietic progenitor cell, hematopoietic cell line, PMID 19346495
Tal1 interacts with Zfp36l2 (physical association; Zfp36l2 dna). chromatin immunoprecipitation assay, hematopoietic progenitor cell, hematopoietic cell line, PMID 19346495
Tal1 interacts with Zfp385a (physical association; Zfp385a dna). chromatin immunoprecipitation assay, hematopoietic progenitor cell, hematopoietic cell line, PMID 19346495
Tal1 interacts with Zfpm1 (physical association; Zfpm1 dna). chromatin immunoprecipitation assay, hematopoietic progenitor cell, hematopoietic cell line, PMID 19346495
Tal1 interacts with Znrf1 (physical association; Znrf1 dna). chromatin immunoprecipitation assay, hematopoietic progenitor cell, hematopoietic cell line, PMID 19346495
Tal1 physically associates with Tal1 (physical association). chromatin immunoprecipitation assay, bone marrow, PMID 21186366; chromatin immunoprecipitation assay, hematopoietic progenitor cell, hematopoietic cell line, PMID 19346495
Tal1 physically associates with Tal1 (physical association; Tal1 dna, Tal1 dna). chromatin immunoprecipitation assay, bone marrow, PMID 21186366; chromatin immunoprecipitation assay, hematopoietic progenitor cell, hematopoietic cell line, PMID 19346495
Tbc1d14 interacts with Tal1 (physical association; Tbc1d14 dna). chromatin immunoprecipitation assay, hematopoietic progenitor cell, hematopoietic cell line, PMID 19346495
Tbc1d7 interacts with Tal1 (physical association; Tbc1d7 dna). chromatin immunoprecipitation assay, hematopoietic progenitor cell, hematopoietic cell line, PMID 19346495
Tcf3 interacts with Tal1 (physical association; Tal1 dna, Tcf3 dna). chromatin immunoprecipitation assay, bone marrow, PMID 21186366
Tle3 interacts with Tal1 (physical association; Tle3 dna). chromatin immunoprecipitation assay, hematopoietic progenitor cell, hematopoietic cell line, PMID 19346495
Tmem86b interacts with Tal1 (physical association; Tmem86b dna). chromatin immunoprecipitation assay, hematopoietic progenitor cell, hematopoietic cell line, PMID 19346495
Tmprss13 interacts with Tal1 (physical association; Tmprss13 dna). chromatin immunoprecipitation assay, hematopoietic progenitor cell, hematopoietic cell line, PMID 19346495
Tnfaip8 interacts with Tal1 (physical association; Tnfaip8 dna). chromatin immunoprecipitation assay, hematopoietic progenitor cell, hematopoietic cell line, PMID 19346495
Trmt1 interacts with Tal1 (physical association; Trmt1 dna). chromatin immunoprecipitation assay, hematopoietic progenitor cell, hematopoietic cell line, PMID 19346495
Tulp4 interacts with Tal1 (physical association; Tulp4 dna). chromatin immunoprecipitation assay, hematopoietic progenitor cell, hematopoietic cell line, PMID 19346495
Ubash3a interacts with Tal1 (physical association; Ubash3a dna). chromatin immunoprecipitation assay, hematopoietic progenitor cell, hematopoietic cell line, PMID 19346495
Vamp8 interacts with Tal1 (physical association; Vamp8 dna). chromatin immunoprecipitation assay, hematopoietic progenitor cell, hematopoietic cell line, PMID 19346495
Zeb2 interacts with Tal1 (physical association; Zeb2 dna). chromatin immunoprecipitation assay, hematopoietic progenitor cell, hematopoietic cell line, PMID 19346495
Zfat interacts with Tal1 (physical association; Zfat dna). chromatin immunoprecipitation assay, hematopoietic progenitor cell, hematopoietic cell line, PMID 19346495
Zfp608 interacts with Tal1 (physical association; Zfp608 dna). chromatin immunoprecipitation assay, hematopoietic progenitor cell, hematopoietic cell line, PMID 19346495
Zfp706 interacts with Tal1 (physical association; Zfp706 dna). chromatin immunoprecipitation assay, hematopoietic progenitor cell, hematopoietic cell line, PMID 19346495